Compound: Isofucosterol
KEGG compound C08821
Also called: Delta5-Avenasterol

[Properties]
- Formula: C29H48O
- Exact mass: 412.3705
- Mol weight: 412.69

[Reactions]
- 5-Dehydroavenasterol <=> Isofucosterol (R07487, EC 1.3.1.21)
- Isofucosterol + NADPH + H+ <=> beta-Sitosterol + NADP+ (R07488, EC 1.3.1.-)

[Pathways]
- Steroid biosynthesis (map00100)
- Metabolic pathways (map01100)
- Biosynthesis of secondary metabolites (map01110)

[Modules]
- Phytosterol biosynthesis, squalene 2,3-epoxide => campesterol/sitosterol (M00917)

[Classification]
- Lipids > ST  Sterol lipids > ST01 Sterols > ST0104 Stigmasterols and C24-ethyl derivatives
- Phytochemical compounds > Terpenoids > Steroids > Stigmastane

[Cross-references]
- CAS: 481-14-1
- PubChem: 11014
- ChEBI: 28604
- LIPIDMAPS: LMST01040145
- KNApSAcK: C00003656
- J-GLOBAL: J12.392G
